MNXR96677: Chlorophyll a transport, lumen

Reaction: Chlorophyll a (MNXM736583) [side 1] = Chlorophyll a (MNXM736583) [side 2]
Mass and charge balanced. Transport between compartments.
Compounds:
- Chlorophyll a (MNXM736583; biggM:cholphya)

The same reaction in each source database:
- BiGG CHLAtu (Chlorophyll a transport, lumen): Chlorophyll a [u] = Chlorophyll a [chloroplast]
